ERBB2-overexpression to EGF-Jak-STAT signaling pathway
KEGG network element N00095, Homo sapiens
Type: Variant

Definition
EGF -> (ERBB2*+EGFR) -> JAK1 -> STAT1/3 => VEGFA

Steps
Step 1: EGF activates (ERBB2*+EGFR).
Step 2: (ERBB2*+EGFR) activates JAK1.
Step 3: JAK1 activates STAT1/3 (STAT1, STAT3).
Step 4: STAT1/3 induces expression of VEGFA.

Variants
* 2064v1 (ERBB2*)  ERBB2 overexpression

Genes
* EGF; epidermal growth factor (GeneID 1950)
* ERBB2; erb-b2 receptor tyrosine kinase 2 (GeneID 2064)
* EGFR; epidermal growth factor receptor (GeneID 1956)
* JAK1; Janus kinase 1 (GeneID 3716)
* STAT1; signal transducer and activator of transcription 1 (GeneID 6772)
* STAT3; signal transducer and activator of transcription 3 (GeneID 6774)
* VEGFA; vascular endothelial growth factor A (GeneID 7422)

Network maps
* Pancreatic cancer (nt06262)
* JAK-STAT signaling (cancer) (nt06219)

Pathways
* Pancreatic cancer (hsa05212)

Diseases
* Pancreatic cancer (H00019)

References
* DeArmond D et al. Autocrine-mediated ErbB-2 kinase activation of STAT3 is required for growth factor independence of pancreatic cancer cell lines. Oncogene 22:7781-95 (2003) doi:10.1038/sj.onc.1206966
* Wei D et al. Stat3 activation regulates the expression of vascular endothelial growth factor and human pancreatic cancer angiogenesis and metastasis. Oncogene 22:319-29 (2003) doi:10.1038/sj.onc.1206122
